salicylamide
organism not stated, Comparative Toxicogenomics Database, MeSH C031060

Interactions in context:
- salicylamide binds to and results in decreased activity of AHR protein (PMID 24389113)
